4,4-Dimethyl-5alpha-cholesta-8,14,24-trien-3beta-ol (cpd08302) in ModelSEED biochemistry

formula C29H46O, charge 0, mass 410.0; SMILES CC(C)=CCC[C@@H](C)[C@H]1CC=C2C3=C(CC[C@@]21C)[C@@]1(C)CC[C@H](O)C(C)(C)[C@@H]1CC3; InChIKey LFQXEZVYNCBVDO-PBJLWWPKSA-N

Synonyms: 17-(1,5-dimethylhex-4-enyl)-4,4,10,13-tetramethyl-2,3,4,5,6,7, 10,11,12,13,16,17-dodecahydro-1H-cyclopenta[a]phenanthren-3-ol; 4,4-Dimechol-8,14,24-trienol; 4,4-Dimethylcholesta-8,14,24-trienol; 4,4-dimethyl-5-alpha-cholesta-8,14,24-trien-3-beta-ol; 4,4-dimethyl-cholesta-8,12,24-trienol; 4,4-dimethyl-cholesta-8,14,24-trienol; 4,4-dimethylcholesta-8(9),14,24-trien-3beta-ol

KEGG C11455; MetaCyc 44-DIMETHYL-CHOLESTA-812-24-TRIENOL, 44-DIMETHYL-CHOLESTA-814-24-TRIENOL; ChEBI 17813; BiGG 44mctr

Formed in:
- NADP + 14-Demethyllanosterol <=> NADPH + H+ + 4,4-Dimethyl-5alpha-cholesta-8,14,24-trien-3beta-ol (rxn03911, EC 1.3.1.70)
- 3 NADPH + 3 O2 + 2 H+ + Lanosterol => 4 H2O + 3 NADP + Formate + 4,4-Dimethyl-5alpha-cholesta-8,14,24-trien-3beta-ol (rxn03912, EC 1.14.13.70)
- NADPH + O2 + 4,4-dimethyl-14alpha-formyl-5alpha-cholesta-8,24-dien-3beta-ol => H2O + NADP + Formate + 4,4-Dimethyl-5alpha-cholesta-8,14,24-trien-3beta-ol (rxn26896, EC 1.14.13.70)
- 2 NADPH + 3 O2 + 2 Lanosterol => 2 H2O + 2 NADP + 2 Formate + 4 H+ + 2 4,4-Dimethyl-5alpha-cholesta-8,14,24-trien-3beta-ol (rxn31477)
- NADP + 14-Demethyllanosterol => NADPH + ADP + 4,4-Dimethyl-5alpha-cholesta-8,14,24-trien-3beta-ol (rxn31709, EC 1.3.1.70)
- NADPH + O2 + Lanosterol => NADP + Formate + 4 H+ + 4,4-Dimethyl-5alpha-cholesta-8,14,24-trien-3beta-ol (rxn32090, EC 1.14.13.70)
- O2 + Reduced flavin + 4,4-dimethyl-14alpha-formyl-5alpha-cholesta-8,24-dien-3beta-ol <=> H2O + Formate + 2 H+ + 4,4-Dimethyl-5alpha-cholesta-8,14,24-trien-3beta-ol + Flavin (rxn41727)
- 3 O2 + Lanosterol + 3 Reduced flavin <=> 4 H2O + Formate + 4 H+ + 4,4-Dimethyl-5alpha-cholesta-8,14,24-trien-3beta-ol + 3 Flavin (rxn48432)
- 3 O2 + Lanosterol + 3 reduced [NADPH--hemoprotein reductase] <=> 4 H2O + Formate + 4 H+ + 4,4-Dimethyl-5alpha-cholesta-8,14,24-trien-3beta-ol + 3 oxidized [NADPH--hemoprotein reductase] (rxn49673)
- 3 O2 + 5 H+ + Lanosterol + 6 Reduced-ferredoxins <=> 4 H2O + Formate + 4,4-Dimethyl-5alpha-cholesta-8,14,24-trien-3beta-ol + 6 Oxidized-ferredoxins (rxn58859)
- O2 + H+ + 4,4-dimethyl-14alpha-formyl-5alpha-cholesta-8,24-dien-3beta-ol + 2 Reduced-ferredoxins <=> H2O + Formate + 4,4-Dimethyl-5alpha-cholesta-8,14,24-trien-3beta-ol + 2 Oxidized-ferredoxins (rxn59817)